Organism: Homo sapiens

Ligands in cell-cell communication lists:
- TGFB1 (Transforming growth factor beta-1 proprotein): listed by ConnectomeDB2025, ICELLNET v2, LIANA consensus, connectomeDB2020; secreted ligand; PMID 30252131, 15247411, 21170088
- JAG1 (Protein jagged-1): listed by CellPhoneDB v5, ICELLNET v2; ligand-receptor; PMID 35922511
- JAG2 (Protein jagged-2): listed by CellPhoneDB v5, ICELLNET v2; ligand-receptor; PMID 35922511

Receptor: VASN
Protein name: Vasorin